Reaction: bixin dialdehyde (MNXM10828) + 2 sulcatone (MNXM2867) = all-trans-lycopene (MNXM1364638) + 2 O2 (MNXM735438)
Mass and charge balanced.
Compounds:
- bixin dialdehyde (MNXM10828; chebi:133327), C24H28O2, charge 0, SMILES CC(/C=C/C=O)=C\C=C\C(C)=C\C=C\C=C(C)\C=C\C=C(C)\C=C\C=O
- sulcatone (MNXM2867; chebi:16310), C8H14O, charge 0, SMILES CC(=O)CCC=C(C)C
- all-trans-lycopene (MNXM1364638; chebi:15948), C40H56, charge 0, SMILES CC(C)=CCC/C(C)=C/C=C/C(C)=C/C=C/C(C)=C/C=C/C=C(C)/C=C/C=C(C)/C=C/C=C(\C)CCC=C(C)C
- O2 (MNXM735438; chebi:15379), O2, charge 0, SMILES O=O

The same reaction in each source database:
- MetaCyc: all-trans-lycopene + 2 dioxygen => 2 sulcatone + bixin aldehyde
- ModelSEED: 2 O2 + Lycopene = 2 Sulcatone + bixin aldehyde

Names: RXN-8236.c
EC numbers: 1.13.12; 1.13.12.-
Source identifiers: MetaCyc RXN-8236, ModelSEED rxn24714
MetaNetX MNXR122194
